Organism: Desulfovibrio desulfuricans G20
Source: RegPrecise 3
Regulator type: Transcription factor
Size: 3 genes in 1 operons
Method: comparative genomics reconstruction; positions are relative to the first gene's start codon

Regulated operons:
Operon Dde_2582-Dde_2581-Dde_2580
  Sites: CGAATGTCGACATTTT at -176 (score 6.1); AAATTGTCGACAATCG at -64 (score 5.3)
  Dde_2582: endoribonuclease, L-PSP family
  Dde_2581: 1-aminocyclopropane-1-carboxylate deaminase
  Dde_2580: Na+/H+ antiporter family protein

Regulon: DVU2644 regulon
Biological process: Amino acid metabolism
Regulator family: GntR/Others
Regulator locus tag: Dde_2579
Regulog: DVU2644 - Desulfovibrionales
